Formaldehyde degradation in Methylomonas rubra

Class: One-carbon metabolism

Sub-pathway: formate from formaldehyde (H(4)MPT route)
Step 3 of 5: Methenyltetrahydromethanopterin cyclohydrolase, gene mch, UniProt Q9RPW2, EC 3.5.4.27
  5,10-methenyl-5,6,7,8-tetrahydromethanopterin + H2O = N(5)-formyl-5,6,7,8-tetrahydromethanopterin + H(+) [RHEA:19053]
  Location: Cytoplasm
